Pathophysiology of sepsis‐induced cholestasis: A review
Pathophysiology of sepsis‐induced cholestasis: A review. Maria Iuliana Ghenu, et al. JGH Open. 2022 Jun;6(6):378-387. PMC9218521, F2

A brief representation of farnesoid X receptor (FXR) role in sepsis‐induced cholestasis. (a) Inflammation‐driven nucleotide‐binding domain (NLRP3) inflammasome consists of intracellular proteins NLRP3, apoptosis‐associated speck‐like protein containing a CARD (ASC), and pro‐caspase 1. FXR, a nuclear receptor, blocks mitochondrial NLRP3 inflammasome assembly by interfering with NLRP3 and pro‐caspase 1. (b) High bile acids levels in the bloodstream lead to: (i) Toll‐like receptor (TLR) ‐nuclear factor‐kappa B (NFκB) pathway activation followed by NLRP3 and pro‐IL‐1β synthesis; (ii) FXR downregulation, which promotes NLRP3 inflammasome assembly with consequent caspase‐1 activation engendering IL‐1β from pro‐IL‐1β. FXR activation by bile acids depresses bile acids synthesis and induces bile salt export pump (BSEP) expression. DAMPs, danger‐associated molecular patterns; IL, Interleukin, leucine‐rich‐containing family, pyrin domain‐containing‐3PAMPs, pathogen‐associated molecular patterns.
